TRNA-queuosine biosynthesis in Salmonella paratyphi C (strain RKS4594)

Class: tRNA modification

Member: S-adenosylmethionine:tRNA ribosyltransferase-isomerase, gene queA (SPC_0415), UniProt C0Q7S8, EC 2.4.99.17
  7-aminomethyl-7-carbaguanosine(34) in tRNA + S-adenosyl-L-methionine = epoxyqueuosine(34) in tRNA + adenine + L-methionine + 2 H(+) [RHEA:32155]
  Location: Cytoplasm
  Function: Transfers and isomerizes the ribose moiety from AdoMet to the 7-aminomethyl group of 7-deazaguanine (preQ1-tRNA) to give epoxyqueuosine (oQ-tRNA).
  Evidence for the pathway: by sequence model
Member: NADPH-dependent 7-cyano-7-deazaguanine reductase, gene queF (SPC_3025), UniProt C0PXF6, EC 1.7.1.13
  7-aminomethyl-7-carbaguanine + 2 NADP(+) = 7-cyano-7-carbaguanine + 2 NADPH + 3 H(+) [RHEA:13409]
  Location: Cytoplasm
  Evidence for the pathway: by sequence model
Member: Queuine tRNA-ribosyltransferase, gene tgt (SPC_0416), UniProt C0Q7S9, EC 2.4.2.29
  7-aminomethyl-7-carbaguanine + guanosine(34) in tRNA = 7-aminomethyl-7-carbaguanosine(34) in tRNA + guanine [RHEA:24104]
  Cofactors: Zn(2+)
  Function: Catalyzes the base-exchange of a guanine (G) residue with the queuine precursor 7-aminomethyl-7-deazaguanine (PreQ1) at position 34 (anticodon wobble position) in tRNAs with GU(N) anticodons (tRNA-Asp, -Asn, -His and -Tyr). Catalysis occurs through a double-displacement mechanism. The nucleophile active site attacks the C1' of nucleotide 34 to detach the guanine base from the RNA, forming a covalent enzyme-RNA intermediate. The proton acceptor active site deprotonates the incoming PreQ1, allowing a nucleophilic attack on the C1' of the ribose to form the product. After dissociation, two additional enzymatic reactions on the tRNA convert PreQ1 to queuine (Q), resulting in the hypermodified nucleoside queuosine (7-(((4,5-cis-dihydroxy-2-cyclopenten-1-yl)amino)methyl)-7-deazaguanosine).
  Evidence for the pathway: by sequence model
